Proposed differences in fatty acid oxidation pathways between low (LBW) and normal birth weight (NBW) individuals
Plasma acylcarnitine profiling indicates increased fatty acid oxidation relative to tricarboxylic acid cycle capacity in young, healthy low birth weight men. Amalie Ribel‐Madsen, et al. Physiol Rep. 2016 Oct;4(19):e12977. PMC5064135, F1

Proposed differences in fatty acid oxidation pathways between low (LBW) and normal birth weight (NBW) individuals. LBW individuals may have an increased beta‐oxidation in mitochondria of skeletal muscle (upper panel) and liver (bottom panel) that is not matched by an equivalently increased TCA cycle flux, resulting in an accumulation of acetyl‐CoA in the mitochondrial matrix and following of acetylcarnitine in the cytosol. Also, an excess of acetyl‐CoA could lead to an increased ketogenesis in the liver and following an accumulation of 3‐hydroxy‐butyrylcarnitine (not shown). Furthermore, LBW individuals may have an increased omega‐oxidation in the endoplasmic reticulum of the liver along with an increased beta‐oxidation of dicarboxyl‐fatty acids in peroxisomes, leading to an accumulation of hydroxyl‐ and dicarboxyl‐acylcarnitine species. Omega‐oxidation may be a scavenger pathway for oxidation of fatty acids that otherwise could be available for synthesis of lipotoxic lipid species such as ceramides and diacylglycerols that impair insulin signaling.
